Compound: Steroid 1,3-dione
KEGG compound C22326

[Properties]
Formula: C19H28O2
Exact mass: 288.2089
Mol weight: 288.4244

[Reactions]
3-Oxo-Delta1-steroid + Acceptor + H2O <=> Steroid 1,3-dione + Reduced acceptor (R12678, EC 1.17.99.11)
1-Hydroxy-3-oxo-steroid + Acceptor <=> Steroid 1,3-dione + Reduced acceptor (R12680, EC 1.17.99.11)

[Comment]
Generic compound in reaction hierarchy
